Pathway figure: Adding MASP1 to the lectin pathway—Leprosy association puzzle: Hints from gene polymorphisms and protein levels
Paper: Adding MASP1 to the lectin pathway—Leprosy association puzzle: Hints from gene polymorphisms and protein levels. Hellen Weinschutz Mendes, et al. PLoS Negl Trop Dis. 2020 Apr;14(4):e0007534. PMC7162614, F6
Automatic matches of the figure's words to Homo sapiens gene names (unchecked): FCN3, TG, CR1, MIR2861, MIR3181

Caption: (A) Collectins (e.g. MBL) or ficolins (e.g. FCN-3) recognize pathogen-associated molecular patterns (PAMPs), composed of sugar/acetylated groups on M. leprae. MASP-2 (not depicted in this image) and MASP-1 homodimers complexed with them activate the lectin pathway of complement, whereas MASP-3 may activate the alternative pathway. Both pathways lead to C3b-opsonization and CR1-mediated internalization of the pathogen. (B) Healthy individuals with rs1109452 and rs850314 CA or CG haplotypes express higher MASP-3 levels. Higher MASP-3 and MAp44 levels were also associated with resistance against the disease. (C) CpG methylation at the CG haplotype in exon 12 may impair mRNA transcription, spliceosome assembly and mRNA processing. Reduced MASP-3 levels may also result from the differential recognition of CA and CG haplotypes by miRNAs (miR-2861 and miR-3181, respectively). (D) Individuals with TG haplotypes present lower baseline MASP-3 levels. Lower MASP-3 and MAp44 levels seem to predispose to the infection, possibly by optimizing opsonin coverage of the parasite.
